PLA2G2A (Homo sapiens): relations recorded in Comparative Toxicogenomics Database
Pathway Commons computed the links between genes from records about chemicals. Many just mean that two genes share a chemical or a treatment in the cited papers.

PLA2G2A catalyses a step that precedes the step catalysed by IL4 [PMID 10027849, 23688403]; TNF [PMID 10027849, 16784723].
PLA2G2A controls production of thromboxane A2 [PMID 10027849]; thromboxane B2 [PMID 10027849].
PLA2G2A has its expression controlled by HMGB1; IFNG [PMID 18953428, 21878375]; IL1B [PMID 21878375]; INS [PMID 28628672]; NOG [PMID 27188386]; PPARG [PMID 16197558]; TNF [PMID 21878375].
PLA2G2A has its state changed by IL1B.
PLA2G2A is affected by (+)-catechin [PMID 24763279]; 17beta-estradiol [PMID 18191855]; 2,3,7,8-tetrachlorodibenzodioxine [PMID 20106945, 20566336, 21632981, 21998131]; 2-(2-amino-3-methoxyphenyl)chromen-4-one [PMID 18953428, 19765281]; 3-isobutyl-1-methyl-7H-xanthine [PMID 28628672]; 5-aza-2'-deoxycytidine [PMID 18320072, 18953428, 23300844]; CGP 52608 [PMID 28238834]; EC 3.1.1.4 (phospholipase A2) inhibitor [PMID 19765281]; N-nitrosodiethylamine [PMID 21527772]; Resveratrol [PMID 23557933]; SB-202190 [PMID 19765281]; Vanadium [PMID 19000753]; aflatoxin B1 [PMID 27153756]; aflatoxin M1 [PMID 30928695]; all-trans-retinoic acid [PMID 16249480, 23830798]; amphotericin B [PMID 28534445]; belinostat [PMID 26272509, 27188386]; benzo[a]pyrene [PMID 27901495]; betulinic acid; bis(2-ethylhexyl) phthalate [PMID 28412506, 31163220]; cadmium atom [PMID 24376830]; ciglitazone [PMID 16197558]; cisplatin [PMID 23300844]; clothianidin [PMID 31626844]; colforsin daropate hydrochloride [PMID 18953428].
PLA2G2A is affected by cyclosporin A [PMID 20106945, 21632981, 27989131]; dexamethasone [PMID 14618091, 25047013, 28628672, 34464682]; dimethyl sulfoxide [PMID 21878375]; dorsomorphin [PMID 27188386]; ellagic acid [PMID 20816778]; entinostat [PMID 26272509, 27188386]; genistein [PMID 20816778]; ibuprofen [PMID 17070997]; indometacin [PMID 28628672]; kaempferol 3-O-beta-D-galactoside [PMID 8190018]; lipopolysaccharide [PMID 15964894, 21878375, 21943492]; lycopene [PMID 22429818]; mangiferin [PMID 15177302]; matrix metalloproteinase inhibitor [PMID 19765281]; methotrexate [PMID 17400583]; mithramycin [PMID 18953428]; nickel atom [PMID 25583101]; panobinostat [PMID 26272509, 27188386]; paracetamol [PMID 29067470, 33387578]; phenethyl caffeate [PMID 18953428]; phorbol 13-acetate 12-myristate [PMID 18953428]; prostaglandin E2 [PMID 15964894]; quercetagetin [PMID 8190018]; quercetin [PMID 20816778, 21632981]; rofecoxib [PMID 17070997].
PLA2G2A is affected by scutellarin [PMID 8190018]; sodium arsenite [PMID 28589171, 34032870]; trichostatin A [PMID 24935251, 26272509, 27188386]; triclosan [PMID 30510588]; valproic acid [PMID 23179753, 24383497, 25979313, 26272509, 27188386, 28001369]; varespladib [PMID 10027849]; varespladib methyl [PMID 19765281]; vorinostat [PMID 26272509, 27188386].
PLA2G2A is in a complex with RORA.